HSPD1: innate immunity interactions
Curated in InnateDB. Organism: Homo sapiens.

APP physically associates with HSPD1 (physical association). protein array, PMID 21832049
BRCA1 physically associates with HSPD1 (physical association). pull down, epithelial cell, embryonic kidney cell line, PMID 21988832
CDK2 physically associates with HSPD1 (physical association). coimmunoprecipitation, embryonic stem cell line, PMID 21319273